Organism: Pseudomonas aeruginosa PAO1
Location: Outer Membrane
General function: transport
Specific function: transporter activity, protein binding

Gene Ontology
Component: membrane
Function: transporter activity; protein binding
Process: transport

Protein: usher CupC3 probable fimbrial biogenesis usher protein (cupC3, PA0994)